# FMN regulon

Organism: Francisella novicida FTE
Source: RegPrecise 3
Regulator type: RNA regulatory element
Size: 4 genes in 1 operons
Method: comparative genomics reconstruction; positions are relative to the first gene's start codon

Regulated operons:
- ribD-ribE-ribBA-ribH. Element: AAATAATCTTCAGGG... at -271 (score 128.3). Genes: ribD (FTE_0404): 5-amino-6-(5-phosphoribosylamino)uracil reductase (EC 1.1.1.193) / Diaminohydroxyphosphoribosylaminopyrimidine deaminase (EC 3.5.4.26); ribE (FTE_0403): Riboflavin synthase alpha chain (EC 2.5.1.9); ribBA (FTE_0402): 3,4-dihydroxy-2-butanone 4-phosphate synthase / GTP cyclohydrolase II (EC 3.5.4.25); ribH (FTE_0401): 6,7-dimethyl-8-ribityllumazine synthase (EC 2.5.1.9).

Biological process: Riboflavin biosynthesis
Effector: Flavin mononucleotide
Regulator family: RF00050
Regulog: FMN - Francisellaceae
